Pathway: glycerophospholipid metabolism
Organism: Lactococcus lactis subsp. cremoris (strain SK11)

Class: Membrane lipid metabolism

Member: Glycerol-3-phosphate dehydrogenase [NAD(P)+], gene gpsA (LACR_1461), UniProt Q02YK1, EC 1.1.1.94
  dihydroxyacetone phosphate + NADH + H(+) => sn-glycerol 3-phosphate + NAD(+) [RHEA:11092]
  dihydroxyacetone phosphate + NADPH + H(+) => sn-glycerol 3-phosphate + NADP(+) [RHEA:11096]
  Location: Cytoplasm
  Evidence for the pathway: by sequence model
